MAP2K3: innate immunity interactions
Curated in InnateDB. Organism: Homo sapiens.

- ARRB1 physically interacts with MAP2K3 (physical interaction). coimmunoprecipitation, leukocyte, blood, PMID 16709866; fluorescent resonance energy transfer, PMID 16709866
- MAP2K3 interacts with MAP3K5 (physical association). anti tag coimmunoprecipitation, epithelial cell, embryonic kidney cell line, PMID 19880523; anti bait coimmunoprecipitation, PMID 19805025; affinity chromatography technology, PMID 16709866
- MAP2K3 interacts with ZFP42 (physical association; MAP2K3 dna). chromatin immunoprecipitation assay, mesenchymal cell, umbilical cord, PMID 20463961
- MAP2K3 physically interacts with DCTN1 (physical interaction). two hybrid, PMID 15375157
- MAP2K3 physically interacts with DYRK1B (physical interaction). coimmunoprecipitation, kidney cell line, PMID 12384504
- MAP2K3 physically interacts with MAP3K5 (physical interaction). coimmunoprecipitation, leukocyte, blood, PMID 16709866
- MAP2K3 physically interacts with MAPK14 (physical interaction). anti tag coimmunoprecipitation, fibroblast, kidney, PMID 12589052; anti tag coimmunoprecipitation, kidney cell line, PMID 12384504; enzymatic study, PMID 11279118; enzymatic study, PMID 9162092; enzymatic study, PMID 20213747; unspecified method, PMID 8622669
- MAPK3 physically interacts with MAP2K3 (physical interaction). gst pull down, PMID 8226933; pull down, PMID 8226933
- PLCB2 physically interacts with MAP2K3 (physical interaction). two hybrid, PMID 12054652; anti tag coimmunoprecipitation, fibroblast, kidney, PMID 12054652
- Phosphorylation of MAP2K3 by TAOK2 (phosphorylation; MAP2K3 as enzyme target, TAOK2 as enzyme). in-gel kinase assay, PMID 11279118
- Phosphorylation of MAP2K3 by MAP2K3 (phosphorylation reaction; MAP2K3 as enzyme, MAP2K3 as enzyme target). in-gel kinase assay, fibroblast, kidney, PMID 9162092
- Phosphorylation of MAP2K3 by MAP2K3 (phosphorylation; MAP2K3 as enzyme, MAP2K3 as enzyme target). in-gel kinase assay, PMID 7839144
- Phosphorylation of MAP2K3 by MAP3K3 (phosphorylation reaction; MAP3K3 as enzyme, MAP2K3 as enzyme target). in-gel kinase assay, PMID 12761204
- Phosphorylation of MAP2K3 by MAP3K4 (phosphorylation; MAP2K3 as enzyme target, MAP3K4 as enzyme). in-gel kinase assay, PMID 9841871
- Phosphorylation of MAPK14 by MAP2K3 (phosphorylation; MAP2K3 as enzyme, MAPK14 as enzyme target). in-gel kinase assay, PMID 9841871; in-gel kinase assay, PMID 7839144
- TAOK2 physically interacts with MAP2K3 (physical interaction). anti tag coimmunoprecipitation, kidney cell line, PMID 11279118; enzymatic study, PMID 11279118